# beta-Endorphin
KEGG compound C02210

Properties:
  Sequence: Tyr Gly Gly Phe Met Thr Ser Glu Lys Ser Gln Thr Pro Leu Val Thr Leu Phe Lys Asn Ala Ile Ile Lys Asn Ala Tyr Lys Lys Gly Glu
  Type: Peptide
  Organism: Homo sapiens

Pathways:
  Hormone signaling (map04081)
  Neuroactive ligand signaling (map04082)

Networks:
  Neuroactive ligand signaling (nt06544)

Classification:
  Compounds with biological roles > Hormones and transmitters > Peptide hormones > beta-Endorphin
  Bioactive peptides > Pituitary hormones > Proopiomelanocortin-derived peptide

Cross-references:
  CAS: 60617-12-1
  PubChem: 5278
  NIKKAJI: J39.450E
